Gatad2b: innate immunity interactions
Curated in InnateDB. Organism: Mus musculus.

- Foxp2 interacts with Gatad2b (physical association). anti tag coimmunoprecipitation, epithelial cell, embryonic kidney cell line, PMID 20185820
- Gatad2b interacts with Foxp1 (physical association). anti tag coimmunoprecipitation, epithelial cell, embryonic kidney cell line, PMID 20185820
- Gatad2b physically interacts with Foxp1 (physical interaction). pull down, PMID 20185820
- Gatad2b physically interacts with Foxp4 (physical interaction). pull down, PMID 20185820